DNA polymerase delta complex
KEGG module M00262
Type: Structural complex
This entry has been withdrawn from the current release.

Required orthologs, block by block:
(1) complex of DNA polymerase delta subunit 1 (POLD1, K02327) + DNA polymerase delta subunit 2 (POLD2, K02328) + DNA polymerase delta subunit 3 (POLD3, K03504) + DNA polymerase delta subunit 4 (POLD4, K03505) Genes: human POLD1, POLD2, POLD3, POLD4; budding yeast POL3, POL31, POL32; Arabidopsis AT5G63960, POLD2, POLD3, POLD4.

Logical definition:
K02327+K02328+K03504+K03505
